Pathway: 1-deoxy-D-xylulose 5-phosphate biosynthesis
Organism: Escherichia fergusonii (strain ATCC 35469 / DSM 13698 / CCUG 18766 / IAM 14443 / JCM 21226 / LMG 7866 / NBRC 102419 / NCTC 12128 / CDC 0568-73)

Class: Metabolic intermediate biosynthesis

Sub-pathway: 1-deoxy-D-xylulose 5-phosphate from D-glyceraldehyde 3-phosphate and pyruvate
Step 1 of 1: 1-deoxy-D-xylulose-5-phosphate synthase, gene dxs (EFER_2605), UniProt B7LMG7, EC 2.2.1.7
  D-glyceraldehyde 3-phosphate + pyruvate + H(+) = 1-deoxy-D-xylulose 5-phosphate + CO2 [RHEA:12605]
  Cofactors: Mg(2+), thiamine diphosphate
  Function: Catalyzes the acyloin condensation reaction between C atoms 2 and 3 of pyruvate and glyceraldehyde 3-phosphate to yield 1-deoxy-D-xylulose-5-phosphate (DXP).
  Evidence for the pathway: by sequence model
